MNXR123509: cis-delta13-3-oxo-C32:1-[acyl-carrier protein] synthase

Reaction: O-[S-(11Z-triacontenoylpantetheine)-4'-phosphoryl]-L-serine residue + H(+) + a malonyl-[acp] = O-[S-3-oxo-(13Z-dotriacontenoylpantetheine)-4'-phosphoryl]-L-serine residue + CO2 + a soluble [acyl-carrier protein]
Mass and charge balanced.
EC numbers: 2.3.1.293 (meromycolic acid 3-oxoacyl-(acyl carrier protein) synthase I)

The same reaction in each source database:
- MetaCyc RXN1G-236 (cis-delta13-3-oxo-C32:1-[acyl-carrier protein] synthase): a cis-delta11-C30:1-[acp] + a malonyl-[acp] + H+ => a cis-delta13-3-oxo-C32:1-[acp] + a soluble [acyl-carrier protein] + CO2
